Causal activity model. Organism: Saccharomyces cerevisiae S288C.

1. activity of ELM1 [PMID 34140941]
   is causally upstream of or within maltose metabolic process [PMID 34140941]

Gene products: ELM1

Model: enabled by ELM1 Scer